A biochemical reaction

Equation:
Ferulate <=> 4-Vinylguaiacol + CO2

Compounds:
CO2 (C00011, CO2)
Ferulate (C01494, C10H10O4)
4-Vinylguaiacol (C17883, C9H10O2)

Substrate-product pairs:
Ferulate / 4-Vinylguaiacol (RC00814)

The reaction described above: ferulate carboxy-lyase
KEGG reaction R11071

Enzymes:
phenacrylate decarboxylase (EC 4.1.1.102)

Cross-references:
RHEA: 33810
